Automatic matches of the figure's words to Homo sapiens gene names (unchecked): EGF, EGFR, STAT3, FOS, TSC2, TSC1, GRB2, PTEN

Caption: A comprehensive overview of the three primary downstream signaling pathways activated by EGFR. The diagram visually summarizes how ligand-bound EGFR initiates parallel signaling cascades. The central RAS-RAF-MEK-ERK (MAPK) pathway drives proliferation, while the adjacent PI3K-AKT-mTOR pathway primarily regulates cell survival and metabolism. A key feature illustrated is the crosstalk between EGFR and the JAK-STAT pathway, notably showing how IL-6 can activate phosphorylated EGFR, leading to STAT3 phosphorylation and nuclear translocation to regulate target genes like FOS. The figure effectively uses spatial organization, placing the nucleus at the center to represent the convergent point for all three pathways, which ultimately coordinate to control critical cellular processes such as gene transcription, cell cycle progression (G1/S phase), and apoptosis. This integrated view highlights the complex network through which EGFR signaling influences cell fate. EGFR, epidermal growth factor receptor; IL, interleukin
Paper: The resistance landscape of EGFR tyrosine kinase inhibitors in advanced non-small cell lung cancer: molecular mechanisms and novel therapeutic strategies. Shuotong Liu, et al. Transl Lung Cancer Res. 2026 Apr 26;15(4). PMC13186667, F4
Pathway figure: Comprehensive overview of the three primary downstream signaling pathways activated by EGFR
